C-terminal L-alpha-aminoacyl-L-glutamyl-L-glutamyl-[tubulin] (cpd43044) in ModelSEED biochemistry

Formed in:
- H2O + C-terminal L-alpha-aminoacyl-L-glutamyl-L-glutamyl-L-tyrosyl-[tubulin] <=> L-Tyrosine + C-terminal L-alpha-aminoacyl-L-glutamyl-L-glutamyl-[tubulin] (rxn54291)
Consumed in:
- ATP + L-Tyrosine + C-terminal L-alpha-aminoacyl-L-glutamyl-L-glutamyl-[tubulin] <=> ADP + Phosphate + H+ + C-terminal L-alpha-aminoacyl-L-glutamyl-L-glutamyl-L-tyrosyl-[tubulin] (rxn49154)
- H2O + C-terminal L-alpha-aminoacyl-L-glutamyl-L-glutamyl-[tubulin] <=> L-Glutamate + C-terminal L-alpha-aminoacyl-L-glutamyl-[tubulin] (rxn55536)